Mechanistic overview of neurodegeneration by NMDAR-mediated excitotoxicity and neuronal death
Decoding natural products for neuroprotection: Pathway networks and structural insights for drug development. Suman Ghosh, et al. Chin Herb Med. 2025 Oct;17(4). PMC12702451, F1

Mechanistic overview of neurodegeneration by NMDAR-mediated excitotoxicity and neuronal death. Overactivation of NMDARs increases Ca2+ inside the cell, causing calpain activation and lysosomal dysfunction, thus the release of cathepsins, which triggers the apoptotic pathway and releases cell-destructive enzymes. Mitochondrial dysfunction causes reactive oxidative stress, leading to an increase in AIF. It also causes cytochrome c release and cleaves the cellular proteins, which further shrinks the neurons. On the other hand, increasing intercellular Ca2+ ions instigate nNOS, which forms ONOO− and leads to cell excitotoxicity that causes the excess release of glutamate and induction of Aβ, thus causing neuronal cell death. Thus, the above-mentioned mechanisms are responsible for neuronal cell death and further lead to neurological disease
